EC 3.2.1.39: glucan endo-1,3-beta-D-glucosidase (BRENDA) (part 7 of 9)
Reaction: hydrolysis of (1->3)-beta-D-glucosidic linkages in (1->3)-beta-D-glucans

Protein in Spodoptera frugiperda: A6YQV6 (member of glycosyl hysrolase family 16) [Bragatto 2010]
Substrates and products in Spodoptera frugiperda: laminarin + H2O -> ? [Bragatto 2010]; Enzyme shows low processivity of 0.4. No substrate: yeast beta-1,3-1,6-glucan or other polysaccharides. enzyme is unable to lyse Saccharomyces cerevisiae cells [Bragatto 2010]
kcat in Spodoptera frugiperda: 29 s-1 for Laminarin (pH 9.0, 30°C) [Bragatto 2010]
Specific activity in Spodoptera frugiperda: 4480 µmol/min/mg (pH 9.0, 30°C) [Bragatto 2010]
Expression in Spodoptera frugiperda: mRNA coding for SLam is expressed along the whole midgut tissue, but not in the Malpighian tubules, fat body and carcass [Bragatto 2010]
Source tissue in Spodoptera frugiperda: larva [Bragatto 2010]; midgut (mRNA coding for SLam is expressed along the whole midgut tissue) [Bragatto 2010]; mRNA coding for SLam is expressed along the whole midgut tissue, but not in the Malpighian tubules, fat body and carcass [Bragatto 2010]
Post-translational modification in Spodoptera frugiperda: glycoprotein (sequence has five putative glycosylation sites at residues T33, S77, S324, E188 and E193) [Bragatto 2010]
Subunits in Spodoptera frugiperda: x * 40400, calculated [Bragatto 2010]
Molecular weight in Spodoptera frugiperda: 40400 Da (x * 40400, calculated) [Bragatto 2010]
pI in Spodoptera frugiperda: 6.1 (calculated) [Bragatto 2010]
Cloning in Spodoptera frugiperda: expression in inactive form in Escherichia coli, expression as active enzyme in Pichia pastoris [Bragatto 2010]
Purification in Spodoptera frugiperda: from larval midgut [Bragatto 2010]
Names used in Spodoptera frugiperda: SLam [Bragatto 2010]

Protein in Aspergillus nidulans: member of glycosyl hydrolase family 81 [Szilagyi 2010]
Natural substrates and products in Aspergillus nidulans: enzyme is involved in the autolytic cell wall degradation resulting from carbon starvation of the fungus and liberates reducing sugars from cell debris [Szilagyi 2010]
Substrates and products in Aspergillus nidulans: laminarin + H2O -> ? [Szilagyi 2010]
Specific activity in Aspergillus nidulans: 9.1 µmol/min/mg (pH 6.5, temperature not specified in the publication) [Szilagyi 2010]
Function in Aspergillus nidulans: physiological function (enzyme is involved in the autolytic cell wall degradation resulting from carbon starvation of the fungus. The deletion of either engA or chiB encoding an endochitinase, causes highly reduced production of hydrolases in general) [Szilagyi 2010]
Expression in Aspergillus nidulans: regulation of engA is dependent on the FluG /BrlA asexual sporulation signalling pathway in submerged culture [Szilagyi 2010]
Subunits in Aspergillus nidulans: dimer (2 * 91000, SDS-PAGE) [Szilagyi 2010]
Molecular weight in Aspergillus nidulans: 91000 Da (2 * 91000, SDS-PAGE) [Szilagyi 2010]; 230000 Da (PAGE) [Szilagyi 2010]
pH optimum in Aspergillus nidulans: 6.5 [Szilagyi 2010]
pH range in Aspergillus nidulans: 3.5-10.5 [Szilagyi 2010]
Temperature range in Aspergillus nidulans: 45-65 °C [Szilagyi 2010]
Thermal stability in Aspergillus nidulans: 55 °C (in absence of laminarin, unstable above) [Szilagyi 2010]; 95 °C (in presence of laminarin, stable up to) [Szilagyi 2010]
Purification in Aspergillus nidulans: from carbon-starving culture [Szilagyi 2010]
Names used in Aspergillus nidulans: EngA [Szilagyi 2010]

Protein in Trichoderma reesei: studied in [Li 2014]
Substrates and products in Trichoderma reesei: beta-1,3-glucan + H2O -> ? (25% of the activity with curdlan) [Li 2014]; curdlan + H2O -> laminaritriose + laminaribiose (water-insoluble curdlan, best substrate; product: main products, plus minor amounts of D-glucose and laminaritetraose) [Li 2014]; laminarin + H2O -> laminaribiose + laminaritriose (5% of the activity with curdlan) [Li 2014]; pachyman + H2O -> ? (5% of the activity with curdlan) [Li 2014]
Activators (+) in Trichoderma reesei: K+ (5 mM, 116% of initial activity) [Li 2014]
Inhibitors (-) in Trichoderma reesei: Fe2+ (5 mM, 77% residual activtiy) [Li 2014]; Hg2+ (5 mM, no residual activtiy) [Li 2014]; Sn2+ (5 mM, 86% residual activtiy) [Li 2014]
Localisation in Trichoderma reesei: extracellular [Li 2014]
Subunits in Trichoderma reesei: x * 24000, SDS-PAGE [Li 2014]
Molecular weight in Trichoderma reesei: 24000 Da (x * 24000, SDS-PAGE) [Li 2014]
pH optimum in Trichoderma reesei: 5 [Li 2014]
Temperature optimum in Trichoderma reesei: 50 °C [Li 2014]
pI in Trichoderma reesei: 3.9 (isoelectric focusing) [Li 2014]
Names used in Trichoderma reesei: Endo23 [Li 2014]

Protein in Stachybotrys elegans: grown on purified cell wall of Rhizotonia solani [Archambault 1998]
Substrates and products in Stachybotrys elegans: 6-O-beta-D-glucopyranosyl-D-glucose + H2O -> beta-D-glucose + D-glucose (gentiobiose, low activity) [Archambault 1998]; beta-glucan + H2O -> ? (31.2% activity) [Archambault 1998]; laminarin + H2O -> D-glucose + ? (very active against substrates containing beta-1,3-linkages, mainly disaccharides and oligosaccharides produced, involvement in mycoparasitism) [Archambault 1998]
KM in Stachybotrys elegans: for Laminarin (value in mg/ml) [Archambault 1998]; for Laminarin (0.02) [Archambault 1998]
Specific activity in Stachybotrys elegans: 22 µmol/min/mg [Archambault 1998]
Localisation in Stachybotrys elegans: extracellular [Archambault 1998]
Source tissue in Stachybotrys elegans: culture filtrate [Archambault 1998]
Subunits in Stachybotrys elegans: monomer (1 * 75000-79000, gel filtration, SDS-PAGE) [Archambault 1998]
Molecular weight in Stachybotrys elegans: 75000-79000 Da (gel filtration, native PAGE, SDS-PAGE) [Archambault 1998]
pH optimum in Stachybotrys elegans: 5 [Archambault 1998]
Temperature optimum in Stachybotrys elegans: 40 °C [Archambault 1998]
Temperature range in Stachybotrys elegans: 35-50 °C [Archambault 1998]
Purification in Stachybotrys elegans: to homogeneity, chromatography, preparative gel electrophoresis [Archambault 1998]

Protein in Sclerotium glucanicum: studied in [Rapp 1992]
Substrates and products in Sclerotium glucanicum: laminarin + H2O -> D-glucose + ? (specifically hydrolyzes beta-1,3-bonds, final products are glucose, laminaribiose and laminaritetraose) [Rapp 1992]; scleroglucan + H2O -> ? (low activity) [Rapp 1992]
Inhibitors (-) in Sclerotium glucanicum: Hg2+ (inhibition at 1 mM) [Rapp 1992]; p-hydroxymercuribenzoate (strong inhibition at 1 mM) [Rapp 1992]
KM in Sclerotium glucanicum: for Laminarin (value in mg/ml) [Rapp 1992]; for Laminarin (2.5) [Rapp 1992]
Specific activity in Sclerotium glucanicum: 69 µmol/min/mg [Rapp 1992]
Localisation in Sclerotium glucanicum: extracellular [Rapp 1992]
Source tissue in Sclerotium glucanicum: culture filtrate [Rapp 1992]
Molecular weight in Sclerotium glucanicum: 85000 Da (SDS-PAGE) [Rapp 1992]
pH optimum in Sclerotium glucanicum: 4.7 [Rapp 1992]
Temperature optimum in Sclerotium glucanicum: 55 °C [Rapp 1992]
Thermal stability in Sclerotium glucanicum: 55 °C (63% activity after 10 min) [Rapp 1992]
Purification in Sclerotium glucanicum: to homogeneity, 1step chromatography [Rapp 1992]

Protein in Solanum lycopersicum: tomato [Joosten 1989]; studied in [Morohashi 2000]
Substrates and products in Solanum lycopersicum: laminarin + H2O -> D-glucose + ? (accumulation of the enzyme after inoculation with fungi, involvement in pathogenesis in relation to active plant defense) [Joosten 1989]; carboxymethylated pachyman + H2O -> oligoglucosides (86% of activity compared to laminarin from Laminaria digitata) [Morohashi 2000]; laminarin from Eisenia bicyclis + H2O -> oligoglucosides (9% of activity compared to laminarin from Laminaria digitata) [Morohashi 2000]; laminarin from Laminaria digitata + H2O -> oligoglucosides (product: mixture with different chain length) [Morohashi 2000]; lichenin from Cetraria islandica + H2O -> oligoglucosides (6% of activity compared to laminarin from Laminaria digitata) [Morohashi 2000]
Localisation in Solanum lycopersicum: extracellular [Joosten 1989]
Source tissue in Solanum lycopersicum: leaf (apoplastic fluid) [Joosten 1989]; endosperm (after germination, exclusively in micropylar region, after wounding, also in lateral endosperm) [Morohashi 2000]; seed (germinated) [Morohashi 2000]
Subunits in Solanum lycopersicum: x * 35000, SDS-PAGE [Morohashi 2000]
Molecular weight in Solanum lycopersicum: 35000 Da (SDS-PAGE) [Joosten 1989]; 35000 Da (x * 35000, SDS-PAGE) [Morohashi 2000]
Purification in Solanum lycopersicum: to homogeneity [Joosten 1989]

Protein in Trichoderma viride: studied in [Merc 1984]
Natural substrates and products in Trichoderma viride: cell wall glucan + H2O -> reducing sugar + ? (from yeast) [Merc 1984]
Substrates and products in Trichoderma viride: 3-O-beta-D-Glc-D-Glc-D-Glc + H2O -> ? (laminaritriose) [Merc 1984]; 3-O-beta-D-Glc-D-Glc-D-Glc-D-Glc-D-Glc + H2O -> ? (laminaripentaose) [Merc 1984]; beta-glucan + H2O -> ? (from yeast) [Merc 1984]; laminarin + H2O -> D-glucose + ? (highly specific to hydrolyse beta-1,3-glycosidic bonds) [Merc 1984]
Localisation in Trichoderma viride: extracellular [Merc 1984]
Source tissue in Trichoderma viride: culture filtrate [Merc 1984]
Post-translational modification in Trichoderma viride: glycoprotein [Merc 1984]
Subunits in Trichoderma viride: monomer (1 * 34700, gel filtration) [Merc 1984]
Molecular weight in Trichoderma viride: 34700 Da (gel filtration) [Merc 1984]
pH optimum in Trichoderma viride: 5 [Merc 1984]; 6.5 [Merc 1984]
Temperature optimum in Trichoderma viride: 45 °C [Merc 1984]
Purification in Trichoderma viride: to homogeneity, 5step chromatography, affinity chromatography [Merc 1984]

Protein in Carica papaya: studied in [Wilson 1974]
Substrates and products in Carica papaya: beta-glucan + H2O -> ? (from barley) [Wilson 1974]; laminarin + H2O -> D-glucose + ? (highly specific to hydrolyse beta-1,3-glycosidic bonds) [Wilson 1974]
Metals and ions in Carica papaya: Ba2+ (increases activity) [Wilson 1974]; Ca2+ [Wilson 1974]; Co2+ (increases activity) [Wilson 1974]
Activators (+) in Carica papaya: bovine serum albumin [Wilson 1974]
Inhibitors (-) in Carica papaya: Cu2+ [Wilson 1974]; Hg2+ [Wilson 1974]; N-bromosuccinimide [Wilson 1974]; Phenylmercurinitrate [Wilson 1974]
KM in Carica papaya: for Laminarin (value in mg/ml) [Wilson 1974]; for Laminarin (0.24) [Wilson 1974]
Source tissue in Carica papaya: commercial preparation [Wilson 1974]
pH optimum in Carica papaya: 4.8-5 [Wilson 1974]

Protein in Fungi imperfecti: non-identified strain [Yamamoto 1974]
Natural substrates and products in Fungi imperfecti: cell wall glucan + H2O -> reducing sugar + ? (living yeast cells) [Yamamoto 1974]
Substrates and products in Fungi imperfecti: beta-glucan + H2O -> ? (from yeast) [Yamamoto 1974]; beta-glucan + H2O -> ? (beta-1,3-glucanase of the random type, producing more higher oligosaccharides) [Yamamoto 1974]; laminarin + H2O -> D-glucose + ? [Yamamoto 1974]; pachyman + H2O -> ? [Yamamoto 1974]
Localisation in Fungi imperfecti: extracellular [Yamamoto 1974]
Source tissue in Fungi imperfecti: culture filtrate (best induction of enzyme synthesis by baker's yeast carbon source) [Yamamoto 1974]
Molecular weight in Fungi imperfecti: 24500 Da (gel filtration, sedimentation equilibrium) [Yamamoto 1974]
pH optimum in Fungi imperfecti: 4.8 (maximum acivity on disruption of living yeast cells) [Yamamoto 1974]
pH range in Fungi imperfecti: 4-6 (maximum activity on glucan depolymerization) [Yamamoto 1974]
Temperature optimum in Fungi imperfecti: 60 °C [Yamamoto 1974]
pH stability in Fungi imperfecti: 5-6 (stable within for 10 min at 50°C) [Yamamoto 1974]
Thermal stability in Fungi imperfecti: 65 °C (inactivation above) [Yamamoto 1974]
Purification in Fungi imperfecti: to homogeneity, crystalline form [Yamamoto 1974]

Protein in Chlamys albidus: studied in [Shchipunov 2006]; Q4FCS2 [Kovalchuk 2009]
Substrates and products in Chlamys albidus: laminarin + H2O -> D-glucose + ? [Shchipunov 2006]; laminaran + H2O -> ? [Kovalchuk 2009]
Activators (+) in Chlamys albidus: NaCl (the optimal concentration is 0.1-0.25 M) [Shchipunov 2006]
KM in Chlamys albidus: Km value for hydrolysis of laminaran is 0.75 mg/ml [Kovalchuk 2009]
Subunits in Chlamys albidus: x * 37000, SDS-PAGE [Kovalchuk 2009]
Molecular weight in Chlamys albidus: 37000 Da (x * 37000, SDS-PAGE) [Kovalchuk 2009]
pH optimum in Chlamys albidus: 4.6 [Shchipunov 2006]
Temperature optimum in Chlamys albidus: 37 °C [Shchipunov 2006]
Thermal stability in Chlamys albidus: 25 °C (half-life 30 min) [Kovalchuk 2009]; 37 °C (half-life 10 min) [Kovalchuk 2009]
Names used in Chlamys albidus: endo-1,3-beta-D-glucanase [Shchipunov 2006]; glucanase Lo [Shchipunov 2006]; laminarinase [Shchipunov 2006]

Protein in Delftia tsuruhatensis: studied in [Blaettel 2011]
Substrates and products in Delftia tsuruhatensis: beta-1,3-glucan + H2O -> ? (sources: Pediococcus parvalus and yeast) [Blaettel 2011]; carboxymethyl pachyman + H2O -> ? (135% of the activity with laminarin) [Blaettel 2011]; laminarin + H2O -> D-glucose + laminarioligosaccharides [Blaettel 2011]; enzyme cleaves cell wall debris of yeast Pichia fermentans, Zygosaccharomyces bailii, Saccharomycodes ludwigii, Dekkera bruxellensis. No substrate: xylan, pustulan, carboxymethyl cellulose, dextran [Blaettel 2011]
Subunits in Delftia tsuruhatensis: x * 29000, SDS-PAGE [Blaettel 2011]
Molecular weight in Delftia tsuruhatensis: 29000 Da (x * 29000, SDS-PAGE) [Blaettel 2011]
pH optimum in Delftia tsuruhatensis: 4 [Blaettel 2011]
pH range in Delftia tsuruhatensis: 3-8 [Blaettel 2011]
Temperature optimum in Delftia tsuruhatensis: 50 °C [Blaettel 2011]
Temperature range in Delftia tsuruhatensis: 10-80 °C [Blaettel 2011]
pI in Delftia tsuruhatensis: 4.2 (isoelectric focusing) [Blaettel 2011]
Thermal stability in Delftia tsuruhatensis: 50 °C (24 h, 17% residual activity) [Blaettel 2011]
Storage in Delftia tsuruhatensis: 20°C, 48 h, 75% residual activity [Blaettel 2011]
Application in Delftia tsuruhatensis: food industry (enzyme is able to hydrolyze both polymers, the beta-1,3-glucan from wine-related lactic acid bacterium Pediococcus parvus and that from yeast cell walls, which can make wine filtration difficult or impossible. Enzyme is still active under wine-relevant parameters such as elevated ethanol, sulfite, and phenol concentrations as well as at low pH values. Enzyme seems to be a useful tool to prevent slime production and undesirable yeast growth during vinification) [Blaettel 2011]

Protein in Cryptopygus antarcticus: C1IE32 (gene CaLam) [Song 2010]
Natural substrates and products in Cryptopygus antarcticus: laminarin + H2O -> ? [Song 2010]
Substrates and products in Cryptopygus antarcticus: laminarin + H2O -> D-glucose + laminaribiose + laminaritriose (CaLam digests laminarin and laminarioligosaccharides except laminaribiose as an endo-beta-1,3-glucanase, releasing glucose, laminaribiose and laminaritriose as the major products) [Song 2010]; laminarioligosaccharide + H2O -> D-glucose + laminaribiose + laminaritriose (CaLam digests laminarin and laminarioligosaccharides except laminaribiose as an endo-beta-1,3-glucanase, releasing glucose, laminaribiose and laminaritriose as the major products) [Song 2010]
KM in Cryptopygus antarcticus: kinetics [Song 2010]
Subunits in Cryptopygus antarcticus: x * 28983, sequence calculation, x * 46000, recombinant His-tagged and thioredoxin-fused enzyme, SDS-PAGE [Song 2010]; the enzyme contains a putative signal peptide and a typical motif of glycosyl hydrolase family 16, EIDITE, CaLam homology modelling, overview [Song 2010]
Molecular weight in Cryptopygus antarcticus: 28983 Da (x * 28983, sequence calculation, x * 46000, recombinant His-tagged and thioredoxin-fused enzyme, SDS-PAGE) [Song 2010]; 46000 Da (x * 28983, sequence calculation, x * 46000, recombinant His-tagged and thioredoxin-fused enzyme, SDS-PAGE) [Song 2010]
pH optimum in Cryptopygus antarcticus: 6 [Song 2010]
Temperature optimum in Cryptopygus antarcticus: 50 °C [Song 2010]
Cloning in Cryptopygus antarcticus: gene CaLam, DNA and amino acid sequence determination and analysis, sequence comparisons, and phylogenetic analysis and tree, recombinant expression of His-tagged and thioredoxin-fused enzyme without signal sequence in Escherichia coli strain Rosetta(DE3), subcloning in Escherichia coli strain DH5alpha [Song 2010]
Names used in Cryptopygus antarcticus: endo-beta-1,3-glucanase [Song 2010]; the enzyme belongs to the glycosyl hydrolase family 16, GH16 [Song 2010]

Protein in Bacillus amyloliquefaciens: endophytic in Hevea brasiliensis [Abraham 2013]
Specific activity in Bacillus amyloliquefaciens: 53-76 µmol/min/mg (different isolates, pH and temperature not specified in the publication) [Abraham 2013]
Function in Bacillus amyloliquefaciens: phylogenetic tree, sequence comparisons and structure homology modelling, residues Asn52, Ile157 and Val158 form the active site [Abraham 2013]
Localisation in Bacillus amyloliquefaciens: extracellular (the enzyme is secreted, it contains a cleavage site exists between amino acid positions 25 and 26) [Abraham 2013]
Variants in Bacillus amyloliquefaciens: I157L (site-directed mutagenesis of the active site residue) [Abraham 2013]; mutant docking study, overview [Abraham 2013]; N52D (site-directed mutagenesis of the active site residue) [Abraham 2013]; V158A (site-directed mutagenesis of the active site residue) [Abraham 2013]
Subunits in Bacillus amyloliquefaciens: x * 27790, sequence calculation [Abraham 2013]
Molecular weight in Bacillus amyloliquefaciens: 27790 Da (x * 27790, sequence calculation) [Abraham 2013]
pI in Bacillus amyloliquefaciens: 5.93 (sequence calculation) [Abraham 2013]
Crystal structure in Bacillus amyloliquefaciens: structure homology modelling [Abraham 2013]
Cloning in Bacillus amyloliquefaciens: DNA and amino acid sequence determination and analysis, phylogenetic tree and sequence comparisons [Abraham 2013]
Names used in Bacillus amyloliquefaciens: beta-1,3-glucanase [Abraham 2013]

Protein in Glycine max: soybean [Keen 1983]
Natural substrates and products in Glycine max: cell wall glucan + H2O -> reducing sugar + ? (from Phytophthora megasperma, carbohydrate release to elicit glyceollin accumulation in cotyledons) [Keen 1983]
Substrates and products in Glycine max: laminarin + H2O -> D-glucose + ? (lower activity than on mycolaminarin) [Keen 1983]; mycolaminarin + H2O -> reducing sugar (highest activity; product: no glucose release, approximately four glycosidic linkages hydrolyzed per molecule mycolaminarin, predominant product are tetrasaccharides) [Keen 1983]; O-carboxymethyl-pachyman + H2O -> ? [Keen 1983]
Specific activity in Glycine max: 2.6 µmol/min/mg (pH10.7-isoform) [Keen 1983]
Source tissue in Glycine max: cotyledon [Keen 1983]
Molecular weight in Glycine max: 33000 Da (pH 10.7 isoform, SDS-PAGE, gel filtration) [Keen 1983]
pH optimum in Glycine max: 5.3 [Keen 1983]
Thermal stability in Glycine max: 65 °C (inactivation above) [Keen 1983]
Storage in Glycine max: retains full activity following lyophilization for 3 months if stored at -20°C, in solution stable if stored at -20°C [Keen 1983]
Purification in Glycine max: to homogeneity, 2step chromatography, isoelectric focusing [Keen 1983]
Names used in Glycine max: beta-1,3-endoglucanase (two isoforms, pH 8.7 and pH 10.5 glucanases) [Keen 1983]

Protein in Boscia senegalensis: studied in [Dicko 2001]
Substrates and products in Boscia senegalensis: insoluble yeast glucan + H2O -> ? [Dicko 2001]; laminarin + H2O -> ? [Dicko 2001]; enzyme hydrolyzes soluble and insoluble (1-3)-beta-D-glucan chains [Dicko 2001]
kcat in Boscia senegalensis: 395 s-1 for Laminarin (pH 4.5, 40°C) [Dicko 2001]
Specific activity in Boscia senegalensis: 549 µmol/min/mg (pH 4.5, 40°C) [Dicko 2001]
Source tissue in Boscia senegalensis: leaf [Dicko 2001]
Post-translational modification in Boscia senegalensis: no glycoprotein [Dicko 2001]
Subunits in Boscia senegalensis: monomer (1 * 36000, SDS-PAGE) [Dicko 2001]
Molecular weight in Boscia senegalensis: 36000 Da (gel filtration) [Dicko 2001]
pH optimum in Boscia senegalensis: 4.5 [Dicko 2001]
Temperature optimum in Boscia senegalensis: 50 °C [Dicko 2001]
pI in Boscia senegalensis: 5.5 (isoelectric focusing) [Dicko 2001]

Protein in Perna viridis: member of glycosyl hydrolase family 16 [Zakharenko 2011]
Substrates and products in Perna viridis: laminarin + H2O -> D-glucose + laminarioligosaccharides (product: if the degree of cleavage of laminarin under exhaustive hydrolysis reaches 74%, the major products are glucose and di-, tri-, and tetrasaccharides) [Zakharenko 2011]; poor substrates: yeast glucan, pachyman, amylopectin, carboxymethy cellulose, and pustulan [Zakharenko 2011]; periodate-oxidized laminarin + H2O -> ? (100% of the activity with laminarin) [Zakharenko 2011]; translam + H2O -> ? (32.1% of the activity with laminarin) [Zakharenko 2011]
KM in Perna viridis: for Laminarin (KM value 0.3 mg/ml, pH 6.2, 37°C) [Zakharenko 2011]
Source tissue in Perna viridis: crystalline style [Zakharenko 2011]
Subunits in Perna viridis: x * 33000, SDS-PAGE [Zakharenko 2011]
Molecular weight in Perna viridis: 33000 Da (x * 33000, SDS-PAGE) [Zakharenko 2011]
pH range in Perna viridis: 4-6.5 [Zakharenko 2011]
Temperature optimum in Perna viridis: 45 °C [Zakharenko 2011]
Thermal stability in Perna viridis: 45 °C (half-life 180 min) [Zakharenko 2011]; 50 °C (half-life 20 min) [Zakharenko 2011]

Protein in Atriplex littoralis: enhanced activity if grown in the presence of NaCl [Boucaud 1987]
Substrates and products in Atriplex littoralis: laminarin + H2O -> D-glucose + ? (strong substrate affinity) [Boucaud 1987]
Metals and ions in Atriplex littoralis: Na+ (50% increasing activity at 300 mM for form EG-1, activity of form EG-2A not enhanced) [Boucaud 1987]
KM in Atriplex littoralis: for Laminarin (value in mg/ml) [Boucaud 1987]; for Laminarin (0.1) [Boucaud 1987]
Localisation in Atriplex littoralis: cell wall [Boucaud 1987]
Source tissue in Atriplex littoralis: leaf (two forms, EG-1 and EG2A) [Boucaud 1987]
Molecular weight in Atriplex littoralis: 17000 Da (form EG-1, gel filtration) [Boucaud 1987]; 26000 Da (form EG-2A, gel filtration) [Boucaud 1987]
Thermal stability in Atriplex littoralis: 45 °C (form EG-1 stable for 45 min, form EG2A rapidly inactivated) [Boucaud 1987]; 55 °C (form EG-1 stable for 45 min) [Boucaud 1987]
Purification in Atriplex littoralis: partial [Boucaud 1987]

Protein in Paenibacillus sp.: studied in [Hong 2003]
Substrates and products in Paenibacillus sp.: curdlan + H2O -> ? [Hong 2003]; laminarin + H2O -> ? (best substrate) [Hong 2003]; lichenan + H2O -> ? [Hong 2003]; no substrate: cellulose, xylan, amylose [Hong 2003]; pachyman + H2O -> ? [Hong 2003]; zymosan A + H2O -> ? [Hong 2003]
Specific activity in Paenibacillus sp.: 286 µmol/min/mg (37°C, pH 5.0) [Hong 2003]
Localisation in Paenibacillus sp.: extracellular [Hong 2003]
Subunits in Paenibacillus sp.: x * 44000, SDS-PAGE [Hong 2003]
Molecular weight in Paenibacillus sp.: 44000 Da (x * 44000, SDS-PAGE) [Hong 2003]
Application in Paenibacillus sp.: biotechnology (enzyme is able to damage cell-wall structures of phytopathogenic fungi Pythium aphanidermatum and Rhizoctonic solani Ag-4) [Hong 2003]

Protein in Trichoderma koningii: studied in [Monteiro 2006]
Substrates and products in Trichoderma koningii: laminarin + H2O -> D-glucose + ? [Monteiro 2006]
Inhibitors (-) in Trichoderma koningii: Hg2+ [Monteiro 2006]
Specific activity in Trichoderma koningii: 3.9 µmol/min/mg (crude enzyme) [Monteiro 2006]; 409.5 µmol/min/mg (after 105fold purification) [Monteiro 2006]
Molecular weight in Trichoderma koningii: 75000 Da (SDS-PAGE) [Monteiro 2006]
pH optimum in Trichoderma koningii: 4.6 [Monteiro 2006]
Temperature optimum in Trichoderma koningii: 50 °C [Monteiro 2006]
Thermal stability in Trichoderma koningii: 45 °C (55% residual activity after 90 min at 45°C at pH 5.0) [Monteiro 2006]; 50 °C (no activity after 90 min at 50°C at pH 5.0) [Monteiro 2006]
Purification in Trichoderma koningii: Sephacryl S-200 gelfiltration and Phenyl Sepharose CL 4B chromatography [Monteiro 2006]
Names used in Trichoderma koningii: beta-1,3-glucanase [Monteiro 2006]

Protein in Littorina kurila: studied in [Pesentseva 2008]
Substrates and products in Littorina kurila: laminaran + H2O -> ? [Pesentseva 2008]; narrow substrate specificity, hydrolyzes only the (1-3)-beta-D-glucosidic bonds in the mixed (1-3),(1-6)- and (1-3),(1-4)-beta-D-glucans down to glucose and glucooligosaccharides. Enzyme acts with retention of the anomeric configuration and additionally catalyzes transglycosylation reactions [Pesentseva 2008]; periodate-oxidized laminaran + H2O -> ? (95% of the rate with laminaran) [Pesentseva 2008]; translam + H2O -> ? (86% of the rate with laminaran) [Pesentseva 2008]
Specific activity in Littorina kurila: 0.285 µmol/min/mg [Pesentseva 2008]
Source tissue in Littorina kurila: liver [Pesentseva 2008]
Subunits in Littorina kurila: monomer (1 * 40000, SDS-PAGE) [Pesentseva 2008]
Molecular weight in Littorina kurila: 32000 Da (gel filtration) [Pesentseva 2008]; 40000 Da (1 * 40000, SDS-PAGE) [Pesentseva 2008]
pH optimum in Littorina kurila: 5.4 [Pesentseva 2008]
pH range in Littorina kurila: 4.5-7.5 [Pesentseva 2008]

Protein in Fraxinus excelsior: W8NXM8 [Torres 2015]
Source tissue in Fraxinus excelsior: pollen [Torres 2015]
Post-translational modification in Fraxinus excelsior: glycoprotein (the sequence includes two potential N-glycosylation consensus sites (NXS/T), N156 at the N-terminal domain, and N454 at the C-terminal domain) [Torres 2015]; proteolytic modification (the sequence includes a predicted cleavge site for processing after residue S29) [Torres 2015]
Variants in Fraxinus excelsior: the recombinant N-terminal domain has high hydrolytic activity on laminarin. The C-terminal domain of Fra e 9, a cysteine-rich compact structure, is able to bind laminarin [Torres 2015]
Subunits in Fraxinus excelsior: x * 47760, calculated, x * 45000, SDS-PAGE [Torres 2015]
Molecular weight in Fraxinus excelsior: 45000 Da [Torres 2015]; 47760 Da [Torres 2015]
pI in Fraxinus excelsior: 8.7 (calculated) [Torres 2015]
Cloning in Fraxinus excelsior: expression of the N- and C-terminal domains as independent recombinant proteins in Escherichia coli and Pichia pastoris [Torres 2015]
Application in Fraxinus excelsior: medicine (Fra e 9 is a allergenic beta-1,3-glucanase from ash pollen. Both the N- and C-terminal domains retain comparable IgE-binding capacity when assayed with allergic sera) [Torres 2015]
Names used in Fraxinus excelsior: Fra e 9.01 allergen [Torres 2015]

References:
[Archambault 1998] Archambault, C.; Coloccia, G.; Kermasha, S.; Jabaji-Hare, S. Characterization of an endo-1,3-beta-D-glucanase produced during the interaction between the mycoparasite Stachybotry elegans and its host Rhizoctonia solani (1998), Can. J. Microbiol., 44, 989-997.
[Rapp 1992] Rapp, P. Formation, separation and characterization of three beta-1,3-glucanases from Scleroticum glucanicum (1992), Biochim. Biophys. Acta, 1117, 7-14.
[Joosten 1989] Joosten, M.H.A.J.; De Witt, P.J.G.M. Identification of several pathogenesis-related proteins in tomato leaves inoculated with Cladosporium fulvum (syn. Fulvia fulva) as 1,3-beta-glucanases and chitinases (1989), Plant Physiol., 89, 945-951.
[Boucaud 1987] Boucaud, J.; Bigot, J.; Devaux, J. Partial purification and characterization of exo- and endo-1,3-beta-D glucanases from Atriplex leaf tissues, their involvement in cell extension growth and the effects of salinity (1987), J. Plant Physiol., 128, 337-349.
[Merc 1984] Merc, M.; Galas, E. beta-1,3-Glucanase from Trichoderma viride. Purification and characterization (1984), Acta Biotechnol., 4, 67-74.
[Keen 1983] Keen, N.T.; Yoshikawa, M. beta-1,3-Endoglucanase from soybean releases elicitor-active carbohydrates from fungus cell walls (1983), Plant Physiol., 71, 460-465.
[Wilson 1974] Wilson, G. Some properties of an endo-1,3-beta-glucanase from papain (1974), Biochem. Soc. Trans., 2, 1115-1116.
[Yamamoto 1974] Yamamoto, S.; Fukuyama, J.; Nagasaki, S. Production, purification, crystallization, and some properties of yeast cell lytic enzyme from a species of fungi imperfecti (1974), Agric. Biol. Chem., 38, 329-337.
[Dicko 2001] Dicko, M.H.; Searle-van Leeuwen, M.J.; Traore, A.S.; Hilhorst, R.; Beldman, G. Polysaccharide hydrolases from leaves of Boscia senegalensis: properties of endo-(1-->3)-beta-D-glucanase (2001), Appl. Biochem. Biotechnol., 94, 225-241.
[Hong 2003] Hong, T.Y.; Meng, M. Biochemical characterization and antifungal activity of an endo-1,3-beta-glucanase of Paenibacillus sp. isolated from garden soil (2003), Appl. Microbiol. Biotechnol., 61, 472-478.
[Morohashi 2000] Morohashi, Y.; Matsushima, H. Development of beta-1,3-glucanase activity in germinated tomato seeds (2000), J. Exp. Bot., 51, 1381-1387.
[Monteiro 2006] Monteiro, V.N.; Ulhoa, C.J. Biochemical characterization of a beta-1,3-glucanase from Trichoderma koningii induced by cell wall of Rhizoctonia solani (2006), Curr. Microbiol., 52, 92-96.
[Shchipunov 2006] Shchipunov, Y.A.; Burtseva, Y.V.; Karpenko, T.Y.; Shevchenko, N.M.; Zvyagintseva, T.N. Highly efficient immobilization of endo-1,3-beta-D-glucanases (laminarinases) from marine mollusks in novel hybrid polysaccharide-silica nanocomposites with regulated composition (2006), J. Mol. Catal. B, 40, 16-23.
[Pesentseva 2008] Pesentseva, M.S.; Kusaykin, M.I.; Anastyuk, S.D.; Sova, V.V.; Zvyagintseva, T.N. Catalytic properties and mode of action of endo-(1-->3)-beta-D-glucanase and beta-D-glucosidase from the marine mollusk Littorina kurila (2008), Carbohydr. Res., 343, 2393-2400.
[Kovalchuk 2009] Kovalchuk, S.N.; Bakunina, I.Y.; Burtseva, Y.V.; Emelyanenko, V.I.; Kim, N.Y.; Guzev, K.V.; Kozhemyako, V.B.; Rasskazov, V.A.; Zvyagintseva, T.N. An endo-(1-->3)-beta-D-glucanase from the scallop Chlamys albidus: catalytic properties, cDNA cloning and secondary-structure characterization (2009), Carbohydr. Res., 344, 191-197.
[Song 2010] Song, J.M.; Nam, K.; Sun, Y.U.; Kang, M.H.; Kim, C.G.; Kwon, S.T.; Lee, J.; Lee, Y.H. Molecular and biochemical characterizations of a novel arthropod endo-beta-1,3-glucanase from the Antarctic springtail, Cryptopygus antarcticus, horizontally acquired from bacteria (2010), Comp. Biochem. Physiol. B, 155, 403-412.
[Blaettel 2011] Blaettel, V.; Larisika, M.; Pfeiffer, P.; Nowak, C.; Eich, A.; Eckelt, J.; Koenig, H. Beta-1,3-glucanase from Delftia tsuruhatensis strain MV01 and its potential application in vinification (2011), Appl. Environ. Microbiol., 77, 983-990.
[Zakharenko 2011] Zakharenko, A.M.; Kusaykin, M.I.; Kovalchuk, S.N.; Anastyuk, S.D.; Ly, B.M.; Sova, V.V.; Rasskazov, V.A.; Zvyagintseva, T.N. Enzymatic and molecular characterization of an endo-1,3-beta-D-glucanase from the crystalline styles of the mussel Perna viridis (2011), Carbohydr. Res., 346, 243-252.
[Bragatto 2010] Bragatto, I.; Genta, F.A.; Ribeiro, A.F.; Terra, W.R.; Ferreira, C. Characterization of a beta-1,3-glucanase active in the alkaline midgut of Spodoptera frugiperda larvae and its relation to beta-glucan-binding proteins (2010), Insect Biochem. Mol. Biol., 40, 861-872.
[Szilagyi 2010] Szilagyi, M.; Kwon, N.J.; Dorogi, C.; Pocsi, I.; Yu, J.H.; Emri, T. The extracellular beta-1,3-endoglucanase EngA is involved in autolysis of Aspergillus nidulans (2010), J. Appl. Microbiol., 109, 1498-1508.
[Abraham 2013] Abraham, A.; Narayanan, S.; Philip, S.; Nair, D.; Chandrasekharan, A.; Kochupurackal, J. In silico characterization of a novel beta-1,3-glucanase gene from Bacillus amyloliquefaciens - A bacterial endophyte of Hevea brasiliensis antagonistic to Phytophthora meadii (2013), J. Mol. Model., 19, 999-1007.
[Li 2014] Li, J.; Zhu, L.; Zhan, X.; Xu, M.; Lin, C.; Zheng, Z.; Li, W. Purification and characterization of a new endo-beta-1,3-glucanase exhibiting a high specificity for curdlan for production of beta-1,3-glucan oligosaccharides (2014), Food Sci. Biotechnol., 23, 799-806.
[Torres 2015] Torres, M.; Palomares, O.; Quiralte, J.; Pauli, G.; Rodriguez, R.; Villalba, M. An enzymatically active beta-1,3-glucanase from ash pollen with allergenic properties: a particular member in the Oleaceae family (2015), PLoS ONE, 10, e0133066.